Reaction: (R)-lipoamide + 2-oxoglutarate + H(+) = CO2 + S-succinyl-dihydrolipoamide
Mass and charge balanced.
Compounds:
- (R)-lipoamide (MNXM1024; chebi:83094), C8H15NOS2, charge 0, SMILES NC(=O)CCCC[C@@H]1CCSS1
- 2-oxoglutarate (MNXM1368744; chebi:16810), C5H4O5, charge -2, SMILES O=C([O-])CCC(=O)C(=O)[O-]
- H(+) (MNXM1; mnx:PROTON), H, charge 1, SMILES [H+]
- CO2 (MNXM13; chebi:16526), CO2, charge 0, SMILES O=C=O
- S-succinyl-dihydrolipoamide (MNXM735017; metacycM:CPD0-341), C12H20NO4S2, charge -1, SMILES NC(=O)CCCC[C@@H](CCS)SC(=O)CCC(=O)[O-]

The same reaction in each source database:
- ModelSEED: 2-Oxoglutarate + H+ + Lipoamide = CO2 + S-Succinyldihydrolipoamide

Names: 2-oxoglutarate:[dihydrolipoyllysine-residue succinyltransferase]-lipoyllysine 2-oxidoreductase (decarboxylating, acceptor-succinylating); 2-oxoglutarate:[dihydrolipoyllysine-residue; R01700; oxoglutarate dehydrogenase (lipoamide); succinyltransferase]-lipoyllysine 2-oxidoreductase (decarboxylating,; AKGDam; AKGDa; oxoglutarate dehydrogenase (succinyl-transferring)
EC numbers: 1.2.4.2 (oxoglutarate dehydrogenase (succinyl-transferring))
Source identifiers: ModelSEED rxn01243, ModelSEED rxn30340, ModelSEED rxn30543
MetaNetX MNXR152937
